L-methionine biosynthesis via de novo pathway in Burkholderia vietnamiensis (strain G4 / LMG 22486) (Burkholderia cepacia (strain R1808))

Class: Amino-acid biosynthesis

Sub-pathway: L-methionine from L-homocysteine (MetE route)
Step 1 of 1: 5-methyltetrahydropteroyltriglutamate--homocysteine methyltransferase, gene metE (Bcep1808_3537), UniProt A4JJS1, EC 2.1.1.14
  5-methyltetrahydropteroyltri-L-glutamate + L-homocysteine = tetrahydropteroyltri-L-glutamate + L-methionine [RHEA:21196]
  Cofactors: Zn(2+)
  Function: Catalyzes the transfer of a methyl group from 5-methyltetrahydrofolate to homocysteine resulting in methionine formation.
  Evidence for the pathway: by sequence model

Sub-pathway: O-succinyl-L-homoserine from L-homoserine
Step 1 of 1: Homoserine O-succinyltransferase, gene metXS (Bcep1808_3183), UniProt A4JIS1, EC 2.3.1.46
  L-homoserine + succinyl-CoA = O-succinyl-L-homoserine + CoA [RHEA:22008]
  Location: Cytoplasm
  Function: Transfers a succinyl group from succinyl-CoA to L-homoserine, forming succinyl-L-homoserine.
  Evidence for the pathway: by sequence model
